MNXR159499: reaction in the MetaNetX namespace

Reaction: Palmitoyllysylphophatidylglycerol + H2O = Phosphatidylglycerol dihexadecanoyl + L-lysine
Not balanced or not checked.
Compounds:
- Palmitoyllysylphophatidylglycerol (MNXM1093694; biggM:palmphgl)
- H2O (WATER; mnx:WATER), H2O, charge 0, SMILES [H]O[H]
- Phosphatidylglycerol dihexadecanoyl (MNXM1093978; biggM:phosglcdihexdec)
- L-lysine (MNXM1364268; chebi:32551), C6H15N2O2, charge 1, SMILES [NH3+]CCCC[C@H]([NH3+])C(=O)[O-]

The same reaction in each source database:
- BiGG LYST1: H2O H2O + Palmitoyllysylphophatidylglycerol = L-Lysine + Phosphatidylglycerol dihexadecanoyl
